A human gene variant entry

## Variations
* mutations; OmimVar: 601443

## Networks
* Cytoskeleton in muscle cells (nt06539)

## Diseases
* Nemaline myopathy (H00698)

The variant described above: CFL2 mutation
KEGG variant 1073v1, Homo sapiens
Type: Loss of function
Gene: CFL2  cofilin 2

## References
* Fattori F et al. Expanding the histopathological spectrum of CFL2-related myopathies. Clin Genet 93:1234-1239 (2018) doi:10.1111/cge.13240
